ponasterone A
Rattus norvegicus, Comparative Toxicogenomics Database, MeSH C008999

Ponasterone A results in increased expression of protein:
- Pink1 (PMID 20164189)
- Ptgs2 (PMID 16396944)

Ponasterone A results in decreased activity of protein:
- Casp3 (PMID 16396944)

Interactions in context:
- L-161982 inhibits the reaction [ponasterone A results in decreased activity of CASP3 protein] (PMID 16396944)
- [ponasterone A results in increased expression of PINK1 protein] which results in decreased expression of DNM1L protein (PMID 20164189)
- benzyloxycarbonylleucyl-leucyl-leucine aldehyde inhibits the reaction [[ponasterone A results in increased expression of PINK1 protein] which results in decreased expression of FIS1 protein] (PMID 20164189)
- [ponasterone A results in increased expression of PINK1 protein] which results in decreased expression of FIS1 protein (PMID 20164189)
- [ponasterone A results in increased expression of PINK1 protein] which results in increased expression of MFN2 protein (PMID 20164189)
- L-161982 inhibits the reaction [ponasterone A results in increased expression of PTGS2 protein] (PMID 16396944)

Effects on cell and tissue processes:
- 6-isopropoxy-9-oxoxanthene-2-carboxylic acid promotes the reaction [ponasterone A results in decreased apoptotic process], in Kidney Glomerulus, Epithelial Cells (PMID 16396944)
- ponasterone A results in decreased apoptotic process, in Kidney Glomerulus, Epithelial Cells (PMID 16396944)
- [3-(2,4-dichloro-5-methoxyphenyl)-2-sulfanyl-4(3H)-quinazolinone co-treated with ponasterone A] inhibits the reaction [PINK1 protein mutant form results in decreased ATP biosynthetic process], in Dopaminergic Neurons, Cell Line (PMID 20164189)
- [ponasterone A results in increased expression of PINK1 protein] which affects mitochondrial fission, in Dopaminergic Neurons, Cell Line (PMID 20164189)
- [ponasterone A results in increased expression of PINK1 protein] which affects mitochondrial fusion, in Dopaminergic Neurons, Cell Line (PMID 20164189)
- 3-(2,4-dichloro-5-methoxyphenyl)-2-sulfanyl-4(3H)-quinazolinone inhibits the reaction [[ponasterone A results in increased expression of PINK1 protein mutant form] which results in increased negative regulation of mitochondrial membrane potential], in Dopaminergic Neurons, Cell Line (PMID 20164189)
